Pathway: UMP biosynthesis via de novo pathway
Organism: Parvibaculum lavamentivorans (strain DS-1 / DSM 13023 / NCIMB 13966)

Class: Pyrimidine metabolism

Sub-pathway: (S)-dihydroorotate from bicarbonate
Step 2 of 3: Aspartate carbamoyltransferase catalytic subunit, gene pyrB (Plav_2836), UniProt A7HX10, EC 2.1.3.2
  carbamoyl phosphate + L-aspartate = N-carbamoyl-L-aspartate + phosphate + H(+) [RHEA:20013]
  Evidence for the pathway: by sequence model

Sub-pathway: orotate from (S)-dihydroorotate (quinone route)
Step 1 of 1: Dihydroorotate dehydrogenase (quinone), gene pyrD (Plav_0437), UniProt A7HQ77, EC 1.3.5.2
  (S)-dihydroorotate + a quinone = orotate + a quinol [RHEA:30187]
  Cofactors: FMN
  Location: Cell membrane; Peripheral membrane protein
  Evidence for the pathway: by sequence model

Sub-pathway: UMP from orotate
Step 1 of 2: Orotate phosphoribosyltransferase, gene pyrE (Plav_2869), UniProt A7HX43, EC 2.4.2.10
  orotidine 5'-phosphate + diphosphate = orotate + 5-phospho-alpha-D-ribose 1-diphosphate [RHEA:10380]
  Cofactors: Mg(2+)
  Function: Catalyzes the transfer of a ribosyl phosphate group from 5-phosphoribose 1-diphosphate to orotate, leading to the formation of orotidine monophosphate (OMP).
  Evidence for the pathway: by sequence model
